unm_swuv28b (ZFIN:ZDB-GENE-150729-28)
Organism: Danio rerio
Type: Gene Ontology causal activity model

Annotated activities:
- ZDB-GENE-150729-28 acts causally upstream of or within liver development [PMID 25824031]
- ZDB-GENE-150729-28 acts causally upstream of or within digestive tract development [PMID 25824031]